Organism: Mus musculus
Assembly: Homotetramer

Components:
1. NADPH (CHEBI:16474), 4 copies
2. heme (CHEBI:30413), 4 copies
3. Cat (Catalase, UniProt P24270), 4 copies

EC: 1.11.1.6
Evidence: biological system reconstruction evidence based on orthology evidence used in manual assertion (ECO:0005544)
References: PMID 18379038, PMID 19479899, PMID 28384098, PMID 10656833, PMID 21904028

Complex: Catalase complex
Complex Portal accession: CPX-4767

A heme-binding peroxidase that reduces hydrogen peroxide to water and oxygen thus protecting cells from its toxic effects. Protects hemoglobin by removing over half of the hydrogen peroxide generated in erythrocytes.

Properties: Also binds NADH, NADP+ and NAD+ with descending affinity but has strongest affinity for NADPH. Forms three, alternative conformations, known as compounds I, II and III. Compound I is an oxoferryl porphyrin cation radical formed as intermediate of the typical catalase reduction of 2x H2O2 to 2x H2O + O2. Compound II is inactive and generated in a one-electron reduction process. In the presence of another one-electron donor, Compound II will return to a resting state. But in presence of a H2O2 molecule, Compound II will be transformed to another inactive intermediate, compound III. Then, compound III goes back to a resting state or leads to the inactivation of the catalase. At higher H2O2 concentrations, NADPH prevents the generation of Compound II by participating in a two-electron reduction process. Molecular weight approximately 240 kD

Gene Ontology: peroxisome (GO:0005777); catalase activity (GO:0004096); cellular detoxification of hydrogen peroxide (GO:0061692); hydrogen peroxide catabolic process (GO:0042744); catalase complex (GO:0062151)